LCK: innate immunity interactions
Curated in InnateDB. Organism: Homo sapiens.

- AXL interacts with LCK (physical association). far western blotting, PMID 9178760; coimmunoprecipitation, kidney cell line, PMID 9178760
- FLOT1 interacts with LCK (physical association). anti bait coimmunoprecipitation, T cell, peripheral blood mononuclear cell, PMID 17634952
- IKBKG interacts with LCK (physical association). protein array, PMID 20098747
- LCK physically interacts with MUC1 (physical interaction). coimmunoprecipitation, T cell, T-lymphocyte cell line, PMID 14766232
- PIK3CG physically interacts with LCK (physical interaction). coimmunoprecipitation, T cell, T-lymphocyte cell line, PMID 17998387
- Phosphorylation of MUC1 by LCK (phosphorylation; LCK as enzyme, MUC1 as enzyme target). in-gel kinase assay, PMID 14766232; coimmunoprecipitation, PMID 14766232
- Phosphorylation of MAPK1 by LCK (phosphorylation; LCK as enzyme, MAPK1 as enzyme target). protein kinase assay, Schwann cell, PMID 15967991
- RUNX3 interacts with LCK (physical association). anti tag coimmunoprecipitation, epithelial cell, embryonic kidney cell line, PMID 20100835
- SH3KBP1 interacts with LCK (physical association). anti tag coimmunoprecipitation, T cell, T-lymphoblastic leukemia cell line, PMID 15707590; affinity chromatography technology, PMID 15707590
- SQSTM1 physically interacts with LCK (physical interaction). gst pull down, PMID 8650207; pull down, PMID 8650207
- ZAP70 physically interacts with LCK (physical interaction). coimmunoprecipitation, T cell, T-lymphocyte cell line, PMID 17998387